Reaction: H2O + CO2 + Succinate + Deacetylcephalosporin C <-> O2 + 2-Oxoglutarate + Deacetoxycephalosporin C (SABIO-RK)